Transferred to 1.14.19.24
EC 1.14.99.31
Class: Oxidoreductases > Acting on paired donors, with incorporation or reduction of molecular oxygen > Miscellaneous

[Comment]
- Transferred entry: myristoyl-CoA 11-(E) desaturase. Now classified as EC 1.14.19.24, myristoyl-CoA 11-(E) desaturase

[History]
- EC 1.14.99.31 created 2000, deleted 2015
